Left side:
- (6-hydroxyhexanoyl)(n): POLYMER:18659; formula HO(C6H10O2)n, charge (-1)(0)n; polymer of CHEBI:195201
- H2O [water]: CHEBI:15377; formula H2O, charge 0; SMILES O
Right side:
- (6-hydroxyhexanoyl)(n-1): POLYMER:18660; formula HO(C6H10O2)n-1, charge (-1)(0)n-1; polymer of CHEBI:195201
- 6-hydroxyhexanoate: CHEBI:32383; formula C6H11O3, charge -1; SMILES O=C([O-])CCCCCO
- H(+) [hydron]: CHEBI:15378; formula H, charge 1; SMILES [H+]
Status: approved, chemically balanced.

Enzymes curated in Swiss-Prot (1 proteins, 1 organisms):
- Amycolatopsis mediterranei (strain S699) (Nocardia mediterranei): cut1, Cutinase (P0DX29; experimental; PMID:33598102)

Literature: PMID:33598102

These participants make up RHEA:75967: (6-hydroxyhexanoyl)(n) + H2O = (6-hydroxyhexanoyl)(n-1) + 6-hydroxyhexanoate + H(+)
